Curated chemical-gene interactions, Comparative Toxicogenomics Database
Organism: Oryctolagus cuniculus

The compound results in decreased activity of protein:
- ACHE (PMID 20971170)
- BCHE (PMID 4631366)

The compound results in decreased activity of protein modified form:
- ACHE (PMID 10473783)

Interactions in context:
- asoxime chloride inhibits the reaction [the compound results in decreased activity of ACHE protein] (PMID 20971170)
- N,N'-monomethylenebis(pyridiniumaldoxime) inhibits the reaction [the compound results in decreased activity of ACHE protein] (PMID 20971170)
- Obidoxime Chloride inhibits the reaction [the compound results in decreased activity of ACHE protein] (PMID 20971170)
- pralidoxime inhibits the reaction [the compound results in decreased activity of ACHE protein] (PMID 20971170)
- pralidoxime inhibits the reaction [the compound results in decreased activity of ACHE protein modified form] (PMID 10473783)
- 2-hydroxyquinoline inhibits the reaction [PON1 protein results in increased hydrolysis of the compound] (PMID 21382471)
- PON1 protein results in increased hydrolysis of the compound (PMID 21382471)

Compound: Paraoxon (MeSH D010261)
